etazene
Mus musculus, Comparative Toxicogenomics Database, MeSH C000723012

Effects on cell and tissue processes:
- etazene affects auditory behavior (PMID 39779230)
- etazene affects behavioral response to pain (PMID 39779230)
- etazene results in increased conditioned place preference (PMID 39779230)
- etazene results in increased dopamine secretion, neurotransmission, in Nucleus Accumbens, Extracellular Fluid (PMID 39779230)
- etazene affects grooming behavior (PMID 39779230)
- etazene affects reflex, in Tendons (PMID 39779230)
- etazene affects regulation of muscle contraction, in Tail (PMID 39779230)
- etazene affects sensory perception of touch (PMID 39779230)
